Organism: Thermoproteales
Source: RegPrecise 3
Regulator type: Transcription factor
Regulation mode: repressor
Genomes: Pyrobaculum aerophilum str. IM2 (6 genes); Pyrobaculum arsenaticum DSM 13514 (3 genes); Pyrobaculum islandicum DSM 4184 (6 genes); Pyrobaculum calidifontis JCM 11548 (3 genes); Thermoproteus neutrophilus V24Sta (6 genes)
Most common sites: ATAAAAATTTTTT, AAAAAATTTTTAT, ATAAAATTTTTAT, ATAATAAATTTTT, ATAATATTTTTAT, ATAAAAATATTAT

Regulated gene orthologs, most conserved first:
- tenA1 (Thiaminase II (EC 3.5.99.2)): 5 of 5 genomes (PAE0170, Pars_2186, Pisl_1974, Pcal_1316, Tneu_1074)
- tenA2 (Thiaminase): 5 of 5 genomes (PAE0171, Pars_2187, Pisl_1975, Pcal_1890, Tneu_1073)
- thiT (Predicted thiamin transporter ThiT): 5 of 5 genomes (PAE0176, Pars_2195, Pisl_1973, Pcal_0348, Tneu_1075)
- thi4 (Thiazole biosynthetic enzyme Thi4): 3 of 5 genomes (PAE0175, Pisl_1998, Tneu_1052)
- thiDN (Phosphomethylpyrimidine kinase (EC 2.7.4.7) / Thiamin-phosphate synthase ThiN (EC 2.5.1.3)): 3 of 5 genomes (PAE2535, Pisl_1419, Tneu_1881)
- thiC (Thiamin biosynthesis protein ThiC): 3 of 5 genomes (PAE0333, Pisl_1450, Tneu_0530)

Regulog: ThiR - Thermoproteales
Biological process: Thiamine transport; Thiamine biosynthesis
Effector: Thiamine phosphate
Regulator family: [Other]
